EC 3.1.3.9: glucose-6-phosphatase (BRENDA) (part 3 of 4)
Reaction: D-glucose 6-phosphate + H2O = D-glucose + phosphate

Ghosh, A.; Cheung, Y.Y.; Mansfield, B.C.; Chou, J.Y. Brain contains a functional glucose-6-phosphatase complex capable of endogenous glucose production (2005), J. Biol. Chem., 280, 11114-11119.
Organisms: Mus musculus
Protein: two enzyme forms with different acid sensitivity and tissue location
Natural substrates and products: D-glucose 6-phosphate + H2O -> D-glucose + phosphate (the brain functional glucose-6-phosphatase complex is capable of endogenous glucose production from glucose 6-phosphate, independent of blood glucose)
Substrates and products: D-glucose 6-phosphate + H2O -> D-glucose + phosphate
Inhibitors (-): vanadate
Specific activity: 0.011 µmol/min/mg (brain); 0.272 µmol/min/mg (liver)
Localisation: microsome
Source tissue: astrocyte (primary); brain (contains a functional glucose-6-phosphatase complex capable of endogenous glucose production from glucose 6-phosphate, independent of blood glucose); heart; intestine; kidney; liver; expression of the enzyme and of glucose 6-phosphate transporter, overview, two enzyme forms: an acid-sensitive Glc-6-Pase-alpha in liver, kidney and intestine, and an acid-insensitive Glc-6-Pase-beta in astrocytes, overview; skeletal muscle
pH optimum: 6.5
pH range: two enzyme forms: an acid-sensitive Glc-6-Pase-alpha in liver, kidney and intestine, and an acid-insensitive Glc-6-Pase-beta in astroctyes
Temperature optimum: 37 °C
Cloning: cloning into an andoviral vector of nontagged or FLAG-tagged beta-subunit, expression in COS-1 cells
Names used: Glc-6-P phosphohydrolase; Glc-6-Pase-alpha; Glc-6-Pase-beta

Angaroni, C.J.; de Kremer, R.D.; Argarana, C.E.; Paschini-Capra, A.E.; Giner-Ayala, A.N.; Pezza, R.J.; Pan, C.J.; Chou, J.Y. Glycogen storage disease type Ia in Argentina: two novel glucose-6-phosphatase mutations affecting protein stability (2004), Mol. Genet. Metab., 83, 276-279.
Organisms: Homo sapiens
Protein: G6PC1 (P35575) (G6PC1 (P35575): individuals from Argentina)
Natural substrates and products: D-glucose 6-phosphate + H2O -> D-glucose + phosphate; enzyme deficiency causes glycogen storage disease type Ia, GSD-Ia, overview; glucose-6-phosphatase mutations affect protein stability and cause glycogen storgae disease type Ia, GSD-Ia, determined in Argentina, overview
Specific activity: 0.0078 µmol/min/mg (purified FLAG-tagged recombinant mutant T16R); 0.008 µmol/min/mg (purified detagged recombinant mutant T16R); 0.0083 µmol/min/mg (purified detagged or FLAG-tagged recombinant mutant Y209C); 0.068 µmol/min/mg (purified FLAG-tagged recombinant wild-type enzyme); 0.136 µmol/min/mg (purified detagged recombinant wild-type enzyme); 67.7 µmol/min/mg (recombinant FLAG-tagged wild-type enzyme); 136 µmol/min/mg (recombinant non-tagged wild-type enzyme)
Localisation: membrane (the enzyme contains several transmembrane helices)
Variants: mutational analysis of the genes encoding the enzyme from 11 argentinian patients suffering from glycogen storage disease type Ia, overview; Q54P (naturally occurring missense mutation, no phenotype); Q54P (naturally occurring mutation of the enzyme from an argentinian glycogen storage disease type Ia patient); R83C (naturally occurring missense mutation, no phenotype); R83C (naturally occurring mutation of the enzyme from an argentinian glycogen storage disease type Ia patient); T16A (site-directed mutagenesis, 74-78% reduced activity compared to the wild-type enzyme); T16R (naturally occurring N-terminal mutation of the enzyme from an argentinian glycogen storage disease type Ia patient, site-directed mutagenesis, about 90% reduced activity compared to the wild-type enzyme); T16R (the isolated glucose-6-phosphatase mutation, in the sixth transmembrane helix, affects protein stability and causes glycogen storgae disease type Ia determined in Argentina, overview, the mutant constructed using site-sirected mutagenesis shows no enzymatic activity and reduced enzyme stability); Y209C (naturally occurring mutation in the sixth transmembrane helix of the enzyme from an argentinian glycogen storage disease type Ia patient, site-directed mutagenesis, about 90% reduced activity compared to the wild-type enzyme); Y209C (the isolated glucose-6-phosphatase mutation, in the sixth transmembrane helix, affects protein stability and causes glycogen storgae disease type Ia determined in Argentina, overview, the mutant constructed using site-sirected mutagenesis shows no enzymatic activity and reduced enzyme stability)
pH optimum: 6.5 (assay at)
Temperature optimum: 30 °C (assay at)
Cloning: expression of FLAG-tagged wild-type and mutant enzymes in COS-1 cells, the FLAG-tag reduces the activity of the recombinant wild-type enzyme compared to the non-tagged wild-type enzyme; expression of FLAG-tagged wild-type enzyme and mutants Y209C and T16R in COS-1 cells, very low expression level of mutant enzymes
Purification: recombinant FLAG-tagged wild-type enzyme and mutants Y209C and T16R from COS-1 cells, removal of the tag
Names used: G6Pase; G6PC; glucose-6-phosphatase

Kuang, Y.; Schomisch, S.J.; Chandramouli, V.; Lee, Z. Hexokinase and glucose-6-phosphatase activity in woodchuck model of hepatitis virus-induced hepatocellular carcinoma (2006), Comp. Biochem. Physiol. C, 143C, 225-231.
Organisms: Marmota monax
Protein: woodchuck model of hepatitis virus-induced hepatocellular carcinoma
Localisation: microsome
Source tissue: liver
Application: medicine (increased hexokinase activity and decreased glucose-6-phosphatase activity in the liver of the woodchuck model of hepatitis virus-induced hepatocellular carcinoma)

Pedersen, K.B.; Zhang, P.; Doumen, C.; Charbonnet, M.; Lu, D.; Newgard, C.B.; Haycock, J.W.; Lange, A.J.; Scott, D.K. The promoter for the gene encoding the catalytic subunit of rat glucose-6-phosphatase contains two distinct glucose-responsive regions (2007), Am. J. Physiol. Endocrinol. Metab., 292, E788-E801.
Organisms: Rattus norvegicus
Substrates and products: D-glucose 6-phosphate + H2O -> D-glucose + phosphate
Activators (+): D-glucose (induces the expression of G-6-Pase at transcriptional and posttranscriptional levels, strongly increases endogenous G-6-Pase mRNA levels in 832/13 cells and in rat pancreatic islets. Induced levels from islets are still markedly lower than in untreated primary hepatocytes); distinct cis-regulatory promoter elements are involved in the glucose response of the rat G-6-Pase gene. Full-length (-4078/+64) promoter confers a moderate glucose response to a reporter construct in HL1C rat hepatoma cells, which is dependent on coexpression of glucokinase. The same construct provides a robust glucose response in 832/13 INS-1 rat insulinoma cells, which are not glucogenic
Inhibitors (-): expression of dominant-negative versions of both cAMP response element-binding protein and CAAT/enhancer-binding protein blocks the glucose response of the proximal region in a dose-dependent manner
Source tissue: HL1C cell; INS-1 823/13 cell; pancreatic islet
Names used: G-6-Pase; glucose-6-phosphatase

Guigas, B.; Naboulsi, R.; Villanueva, G.R.; Taleux, N.; Lopez-Novoa, J.E.; Leverve, X.M.; El-Mir, M.Y. The flavonoid silibinin decreases glucose-6-phosphate hydrolysis in perfused rat hepatocytes by an inhibitory effect on glucose-6-phosphatase (2007), Cell. Physiol. Biochem., 20, 925-934.
Organisms: Rattus norvegicus
Substrates and products: D-glucose 6-phosphate + H2O -> D-glucose + phosphate
Inhibitors (-): silibinin (induces a dose-dependent inhibition of gluconeogenesis associated with a potent decrease in enzyme activity; inhibits gluconeogenesis and D-glucose 6-phosphate hydrolysis from either lactate/pyruvate, glycerol or fructose in a dose-dependent manner. Effect is stronger in intact than in permeabilized microsomes)
KM: 4.8 mM for D-glucose 6-phosphate (control, intact microsomes); 5.3 mM for D-glucose 6-phosphate (intact microsomes incubated with silibinin)
Localisation: microsome
Source tissue: hepatocyte (microsome); hepatocyte (perifused hepatocyte); liver (perifused hepatocyte)
Application: medicine (inhibitory effect of silibinin on both hepatic glucose-6-phosphatase and gluconeogenesis may be of interest in treatment of type 2 diabetes)
Names used: G6Pase; glucose-6-phosphatase

Enes, P.; Panserat, S.; Kaushik, S.; Oliva-Teles, A. Hepatic glucokinase and glucose-6-phosphatase responses to dietary glucose and starch in gilthead sea bream (Sparus aurata) juveniles reared at two temperatures (2008), Comp. Biochem. Physiol. A, 149, 80-86.
Organisms: Sparus aurata
Protein: Q98UF8
Activators (+): G6Pase activitiy and gene expression is not influenced by dietary carbohydrates
Localisation: microsome
Source tissue: hepatocyte (juvenile fish); liver; liver (heaptic enzyme activity and gene expression are neither influenced by dietary carbohydrates nor water temperature)
Temperature optimum: no effect of rearing water temperature on enzyme activity
Temperature range: G6Pase activitiy and gene expression is not influenced by water temperature
Names used: G6Pase; glucose-6-phosphatase

Csala, M.; Margittai, E.; Senesi, S.; Gamberucci, A.; Banhegyi, G.; Mandl, J.; Benedetti, A. Inhibition of hepatic glucose 6-phosphatase system by the green tea flavanol epigallocatechin gallate (2007), FEBS Lett., 581, 1693-1698.
Organisms: Rattus norvegicus
Substrates and products: D-glucose 6-phosphate + H2O -> D-glucose + phosphate
Inhibitors (-): D-glucose (reduces the G6Pase activity both in intact and permeabilized liver microsomes in a concentration-dependent manner. Extent of inhibition is comparable with that achieved by epigallocatechin gallate in intact microsomes); epicatechin gallate (acts similarly but less efficiently than epigallocatechin gallate); epigallocatechin gallate (increases latency of G6Pase, inhibitory effect is greater in intact than in permeabilized microsomes. It does not hinder microsomal D-glucose 6-phosphate uptake. Reduces activity of G6Pase through the inhibition of glucose efflux from the endoplasmic reticulum lumen; inhibition of enzyme in intact, but not in permeabilized microsome. Epigallocatechin gallate does not hinder microsomal glucose uptake, but inhibits microsomal glucose efflux thus inhibiting the enzyme through an elevated luminal glucose level); gallocatechin gallate (increases latency of G6Pase, inhibitory effect is greater in intact than in permeabilized microsomes); propyl gallate has no effect; S3483 (only depresses G6Pase activity in intact microsomes, thus increases latency); vanadate (reduces activity both in intact and permeabilized microsomes and decreases latency)
Specific activity: 47.5 µmol/min/mg (intact microsome, presence of 0.1 mM epigallocatechin gallate); 80 µmol/min/mg (intact microsome); 107 µmol/min/mg (permeabilized microsome, presence of 0.1 mM epigallocatechin gallate); 124 µmol/min/mg (permeabilized microsome)
Localisation: microsome
Source tissue: liver; liver (microsome)
Names used: G6Pase; glucose 6-phosphatase

Jang, W.; Gomer, R.H. A protein in crude cytosol regulates glucose-6-phosphatase activity in crude microsomes to regulate group size in Dictyostelium (2006), J. Biol. Chem., 281, 16377-16383.
Organisms: Dictyostelium discoideum
Substrates and products: D-glucose 6-phosphate + H2O -> D-glucose + phosphate
Activators (+): in crude cytosols glucose-6-phosphatase activity has a positive correlation with counting factor accumulation. Molecules greater than 10 kDa from cells with low counting factor activity significantly increase activity of glucose-6-phosphatase in wild-type microsomes. In smlA- and wild-type cells, detergent treatment with Triton X-100 to allow direct access of D-glucose 6-phosphate to the catalytic subunit does not increase enzymatic activity. In low counting factor crude microsomes, detergent treatment increases glucose-6-phosphatase activity; secreted multipolypeptide complex called counting factor regulates one or more proteins greater than 10000 Da in crude cytosol that affect microsome-associated glucose-6-phosphatase activity
Inhibitors (-): activity of glucose-6-phosphatase in crude microsomes from cells with high, normal, or low counting factor activity has a negative correlation with the amount of counting factor present in these cell lines. Molecules greater than 10 kDa from wild-type cells strongly repress activity of glucose-6-phosphatase in wild-type microsomes
KM: 0.1 mM for D-glucose 6-phosphate (cleared lysate of countin- cells with low activity of counting factor); 0.1 mM for D-glucose 6-phosphate (crude cytosol of cells with low counting factor); 0.1 mM for D-glucose 6-phosphate (crude cytosol of countin- cells with low activity of counting factor); 0.1 mM for D-glucose 6-phosphate (crude microsome of countin- cells with low activity of counting factor); 0.18 mM for D-glucose 6-phosphate (crude cytosol of wild-type); 0.4 mM for D-glucose 6-phosphate (crude cytosol of smlA- cells); 0.4 mM for D-glucose 6-phosphate (crude microsome of cells with disruption in smlA gene resulting in oversecretion of counting factor); 0.65 mM for D-glucose 6-phosphate (crude cytosol of wild-type cells); 0.65 mM for D-glucose 6-phosphate (crude microsome of wild-type); 1.2 mM for D-glucose 6-phosphate (crude cytosol of cells with disruption in smlA gene resulting in oversecretion of counting factor); 2.1 mM for D-glucose 6-phosphate (cleared lysate of wild-type); 2.4 mM for D-glucose 6-phosphate (ccleared lystae of cells with disruption in smlA gene resulting in oversecretion of counting factor)
Localisation: cytosol (activity of glucose-6-phosphatase in crude cytosol is positively correlated with the amount of secreted multipolypeptide complex called counting factor); microsome (activity of glucose-6-phosphatase in crude microsome is negatively correlated with the amount of secreted multipolypeptide complex called counting factor)
Source tissue: liver (microsome); Ax4 cell, HDB7YA cell (smlA- cell), HDB2B/4 cell (cells with low counting factor)
Application: medicine (crucial enzyme involved in glucose homeostasis)
Names used: glucose-6-phosphatase

Yang, J.; Danke, N.A.; Berger, D.; Reichstetter, S.; Reijonen, H.; Greenbaum, C.; Pihoker, C.; James, E.A.; Kwok, W.W. Islet-specific glucose-6-phosphatase catalytic subunit-related protein-reactive CD4+ T cells in human subjects (2006), J. Immunol., 176, 2781-2789.
Organisms: Homo sapiens
Protein: type 1 diabetes individuals and individuals with a DR0301 or DR0401 haplotype, which are disease susceptible
Source tissue: IGRP13-25 and IGRP226-238 are DR0301-restricted epitopes, whereas IGRP23-35 and IGRP247-259 are DR0401-restricted epitopes
Application: medicine (IGRP is a member of the glucose-6-phosphatase family of proteins and the major autoantigen for autoimmune type 1 diabetes. DR0301-restricted IGRP-specific T cells present in 100% of healthy subjects and type 1 diabetes subjects. DR0401-restricted IGRP-specific T cells present in ca. 80% of the subjects. Cross-reactivity between IGRP and G6Pase-alpha epitopes for DR0401-restricted T cells); medicine (islet-specific glucose-6-phosphatase catalytic subunit-related protein is recognized as a major autoantigen for autoimmune type 1 diabetes. More than 80% of subjects with either DRB1*0401 or DRB1*0301 haplotype have islet-specific glucose-6-phosphatase catalytic subunit-related protein-specific CD4+ T cell responses for at least one islet-specific glucose-6-phosphatase catalytic subunit-related protein epitope. Islet-specific glucose-6-phosphatase catalytic subunit-related protein-specific T cells from both healthy and type 1 diabetes groups produce both gamma-interferon and interleukin-10)
Names used: IGRP; islet-specific glucose-6-phosphatase catalytic subunit-related protein

Onuma, H.; Oeser, J.K.; Nelson, B.A.; Wang, Y.; Flemming, B.P.; Scheving, L.A.; Russell, W.E.; OBrien, R.M. Insulin and epidermal growth factor suppress basal glucose-6-phosphatase catalytic subunit gene transcription through overlapping but distinct mechanisms (2009), Biochem. J., 417, 611-620.
Organisms: Mus musculus
Inhibitors (-): insulin and epidermal growth factor inhibit basal mouse G6Pase fusion gene transcription
Source tissue: liver
Cloning: expressed in rat hepatocytes, HepG-2 cells, and H4IIE cells
Names used: G6Pase

Enes, P.; Panserat, S.; Kaushik, S.; Oliva-Teles, A. Rearing temperature enhances hepatic glucokinase but not glucose-6-phosphatase activities in European sea bass (Dicentrarchus labrax) and gilthead sea bream (Sparus aurata) juveniles fed with the same level of glucose (2008), Comp. Biochem. Physiol. A, 150, 355-358.
Organisms: Dicentrarchus labrax, Sparus aurata
Protein: European sea bass [Dicentrarchus labrax]; G6Pase (Q8AYI6) (gilthead sea bream) [Sparus aurata]
Substrates and products: D-glucose 6-phosphate + H2O -> D-glucose + phosphate [Dicentrarchus labrax, Sparus aurata]
Activators (+): higher G6Pase activities are recorded in fish fed glucose diet than in fish fed glucose-free diet [Dicentrarchus labrax, Sparus aurata]
Source tissue: liver [Dicentrarchus labrax, Sparus aurata]
Thermal stability: 18-25 °C (glucose-6-phosphatase activity is not influenced by water temperature (18°C or 25°C)) [Dicentrarchus labrax, Sparus aurata]
Names used: G6Pase [Dicentrarchus labrax, Sparus aurata]

Wang, Y.; Flemming, B.P.; Martin, C.C.; Allen, S.R.; Walters, J.; Oeser, J.K.; Hutton, J.C.; OBrien, R.M. Long-range enhancers are required to maintain expression of the autoantigen islet-specific glucose-6-phosphatase catalytic subunit-related protein in adult mouse islets in vivo (2008), Diabetes, 57, 133-141.
Organisms: Mus musculus
Source tissue: beta-TC3 cell; pancreatic islet
Names used: IGRP; islet-specific glucose-6-phosphatase catalytic subunit-related protein

Schilling, M.M.; Oeser, J.K.; Chandy, J.K.; Flemming, B.P.; Allen, S.R.; OBrien, R.M. Sequence variation between the mouse and human glucose-6-phosphatase catalytic subunit gene promoters results in differential activation by peroxisome proliferator activated receptor gamma coactivator-1alpha (2008), Diabetologia, 51, 1505-1514.
Organisms: Mus musculus
Protein: G6pc1 (P35576)
Activators (+): peroxisome proliferator activated receptor gamma coactivator-1alpha stimulates mouse G6pc-luciferase fusion gene expression through hepatocyte nuclear factor-4alpha
Source tissue: liver
Cloning: expressed in rat H4IIE hepatoma cells
Names used: G6PC

Chen, S.; Pan, C.; Nandigama, K.; Mansfield, B.C.; Ambudkar, S.V.; Chou, J.Y. The glucose-6-phosphate transporter is a phosphate-linked antiporter deficient in glycogen storage disease type Ib and Ic (2008), FASEB J., 22, 2206-2213.
Organisms: Homo sapiens
Protein: G6PC1 (P35575)
Substrates and products: D-glucose 6-phosphate + H2O -> D-glucose + phosphate (G6Pase facilitates microsomal D-glucose 6-phosphate uptake by D-glucose 6-phosphate transporter)
Specific activity: 0.335 µmol/min/mg (enzyme from microsomes, at 25°C); 0.5473 µmol/min/mg (enzyme from octylglucoside-solubilized extract, at 25°C); 1.065 µmol/min/mg (enzyme from proteoliposomes dialyzed against MOPS buffer, at 25°C)
Localisation: microsome
Variants: H176A (mutant is devoid of D-glucose 6-phosphate hydrolase activity)
Cloning: expressed in COS-1 cells
Names used: G6Pase-alpha; glucose-6-phosphatase-alpha

Kuo, M.; Zilberfarb, V.; Gangneux, N.; Christeff, N.; Issad, T. O-glycosylation of FoxO1 increases its transcriptional activity towards the glucose 6-phosphatase gene (2008), FEBS Lett., 582, 829-834.
Organisms: Homo sapiens
Substrates and products: D-glucose 6-phosphate + H2O -> D-glucose + phosphate
Activators (+): O-glycosylation of Forkhead Box Other-1 trancription factor increases its transcriptional activity towards the glucose 6-phosphatase gene
Cloning: expressed in HEK-293 cells and Hep-G2 cells
Names used: G6Pase

Chou, J.Y.; Mansfield, B.C. Mutations in the glucose-6-phosphatase-alpha (G6PC) gene that cause type Ia glycogen storage disease (2008), Hum. Mutat., 29, 921-930.
Organisms: Homo sapiens
Protein: G6PC1 (P35575)
Substrates and products: D-glucose 6-phosphate + H2O -> D-glucose + phosphate
Localisation: cytoplasm
Source tissue: liver
Post-translational modification: glycoprotein
Variants: D38V (the mutation leads to reduced levels of G6PC protein); E110Q (the mutation retains 16% of wild type activity); F322L (mutant has similar stability to wild type enzyme); F327del/V338F/I341N/L345R (the mutation leads to reduced levels of G6PC protein); G122D (mutant has similar stability to wild type enzyme); G188D/G188S/G188R (the mutation leads to reduced levels of G6PC protein); G222R (the mutation retains 2.6% of wild type activity); G350X (the mutation retains 41.5% of wild type activity); H119L (the mutation completely abolishes enzymatic activity); H353X (the mutation retains 60% of wild type activity); K355X (the mutation retains 65% of wild type activity); K76N (the mutation completely abolishes enzymatic activity); L349X (the mutation retains 5.3% of wild type activity); N264K/L265P/G266V/G270V/G270R (the mutation leads to reduced levels of G6PC protein); P257L (the mutation retains 6.1% of wild type activity); Q347X (the mutation completely inactivates the G6PC enzyme); Q351X (the mutation retains 43% of wild type activity); R170Q (the mutation completely abolishes enzymatic activity); R170X (the mutation completely inactivates the G6PC enzyme); R295C/S298P (the mutation leads to reduced levels of G6PC protein); R83C (the mutation completely abolishes enzymatic activity); R83H (the mutation completely abolishes enzymatic activity); V166A (the mutation leads to reduced levels of G6PC protein); W63R/G68R (the mutation leads to reduced levels of G6PC protein); Y209C/L211P/G222R (the mutation leads to reduced levels of G6PC protein)
Names used: G6PC; glucose-6-phosphatase-alpha

Hirota, K.; Sakamaki, J.; Ishida, J.; Shimamoto, Y.; Nishihara, S.; Kodama, N.; Ohta, K.; Yamamoto, M.; Tanimoto, K.; Fukamizu, A. A combination of HNF-4 and Foxo1 is required for reciprocal transcriptional regulation of glucokinase and glucose-6-phosphatase genes in response to fasting and feeding (2008), J. Biol. Chem., 283, 32432-32441.
Organisms: Homo sapiens, Mus musculus
Substrates and products: D-glucose 6-phosphate + H2O -> D-glucose + phosphate [Mus musculus, Homo sapiens]
Activators (+): Foxo1 synergizes with HNF-4 in activating the G6Pase gene transcription [Mus musculus, Homo sapiens]
Source tissue: liver [Mus musculus]
Cloning: expressed in Hep-G2, HeLa, and CV1 cells [Homo sapiens]
Names used: G6Pase [Mus musculus, Homo sapiens]

Chen, W.M.; Erdos, M.R.; Jackson, A.U.; Saxena, R.; Sanna, S.; Silver, K.D.; Timpson, N.J.; Hansen, T.; Orru, M.; Grazia Piras, M.; Bonnycastle, L.L.; Willer, C.J.; Lyssenko, V.; Shen, H.; Kuusisto, J.; Ebrahim, S.; Sestu, N.; Duren, W.L.; Spada, M.C.; Stringham, H.M.; Scott, L.J.; Olla, N.; Swift, A.J.; Najjar, S.; Mitchell, B.D.; Lawlor, D.A.; Smith, G.D.; Ben-Shlomo, Y.; Andersen, G.; Borch-Johnsen, K.; Jørgensen, T.; Saramies, J.; Valle, T.T.; Buchanan, T.A.; Shuldiner, A.R.; Lakatta, E.; Bergman, R.N.; Uda, M.; Tuomilehto, J.; Pedersen, O.; Cao, A.; Groop, L.; Mohlke, K.L.; Laakso, M.; Schlessinger, D.; Collins, F.S.; Altshuler, D.; Abecasis, G.R.; Boehnke, M.; Scuteri, A.; Watanabe, R.M. Variations in the G6PC2/ABCB11 genomic region are associated with fasting glucose levels (2008), J. Clin. Invest., 118, 2620-2628.
Organisms: Homo sapiens
Protein: G6PC2 (Q9NQR9)
Source tissue: pancreatic islet
Names used: G6PC2; glucose-6-phosphatase catalytic subunit 2; IGRP; islet-specific glucose-6-phosphatase-related protein

Martin, C.C.; Flemming, B.P.; Wang, Y.; Oeser, J.K.; OBrien, R.M. Foxa2 and MafA regulate islet-specific glucose-6-phosphatase catalytic subunit-related protein gene expression (2008), J. Mol. Endocrinol., 41, 315-328.
Organisms: Mus musculus
Protein: G6pc2 (Q9Z186)
Activators (+): Foxa2 and MafA but not Pdx-1 directly regulate islet-specific glucose-6-phosphatase catalytic subunit-related protein gene expression. Pdx-1, Foxa2, and MafA binding is required for maximal IGRP promoter activity.
Source tissue: MIN-6 cell; pancreatic islet
Names used: G6Pase; G6PC2; IGRP; islet-specific glucose-6-phosphatase catalytic subunit-related protein

Bouatia-Naji, N.; Rocheleau, G.; Van Lommel, L.; Lemaire, K.; Schuit, F.; Cavalcanti-Proenca, C.; Marchand, M.; Hartikainen, A.L.; Sovio, U.; De Graeve, F.; Rung, J.; Vaxillaire, M.; Tichet, J.; Marre, M.; Balkau, B.; Weill, J.; Elliott, P.; Jarvelin, M.R.; Meyre, D.; Polychronakos, C.; Dina, C.; Sladek, R.; Froguel, P. A polymorphism within the G6PC2 gene is associated with fasting plasma glucose levels (2008), Science, 320, 1085-1088.
Organisms: Homo sapiens
Source tissue: MIN-6 cell; pancreatic islet
Names used: G6PC2; glucose-6-phosphatase catalytic subunit-related protein; glucose-6-phosphatase catalytic unit 2; IGRP

Modi, H.R.; Patil, N.; Katyare, S.S. Effect of treatment with cadmium on kinetic properties of Na(+), K(+)-ATPase and glucose-6-phosphatase activity in rat liver microsomes a correlative study on influence of lipid/phospholipid make-up (2008), Toxicology, 254, 29-41.
Organisms: Rattus norvegicus
Substrates and products: D-glucose 6-phosphate + H2O -> D-glucose + phosphate
Metals and ions: Cd2+ (G6Pase is not a target of Cd2+ insult, the G6Pase activity measured at 37°C is high only in 1-month Cd2+-treated group (0.84mg/kg, 35% increase of activity), in 1-week Cd2+-treated group measurements of G6Pase activity at 25°C show marginal increase)
Localisation: microsome
Source tissue: liver
Names used: G6Pase

Ota, S.; Horigome, K.; Ishii, T.; Nakai, M.; Hayashi, K.; Kawamura, T.; Kishino, A.; Taiji, M.; Kimura, T. Metformin suppresses glucose-6-phosphatase expression by a complex I inhibition and AMPK activation-independent mechanism (2009), Biochem. Biophys. Res. Commun., 388, 311-316.
Organisms: Rattus norvegicus
Expression: down-regulated (2 h after metformin treatment)
Source tissue: H4-II-E cell
Names used: glucose-6-phosphatase

Lindbloom, S.; LeCluyse, M.; Schermerhorn, T. Cloning and comparative bioinformatic analysis of feline glucose-6-phosphatase catalytic subunit cDNA (2008), DNA Seq., 19, 256-263.
Organisms: Felis catus
Protein: G6PC1 (Q19KA1)
Source tissue: liver
Subunits: x * 40770, calculated
Molecular weight: 40770 Da (x * 40770, calculated)
Names used: G6Pc1; glucose-6-phosphatase

Nozdrachev, A.; Telushkin, P. Liver glucose-6-phosphatase activity and blood fatty acid level in rats with insulin-induced hypoglycemia (2008), Dokl. Biol. Sci., 422, 294-295.
Organisms: Rattus norvegicus
Substrates and products: D-glucose 6-phosphate + H2O -> D-glucose + phosphate
Source tissue: liver
Names used: glucose-6-phosphatase

Kumar, M.; Rawat, P.; Khan, M.F.; Tamarkar, A.K.; Srivastava, A.K.; Arya, K.R.; Maurya, R. Phenolic glycosides from Dodecadenia grandiflora and their glucose-6-phosphatase inhibitory activity (2010), Fitoterapia, 81, 475-479.
Organisms: Rattus norvegicus
Substrates and products: D-glucose 6-phosphate + H2O -> D-glucose + phosphate
Inhibitors (-): 1-[(4'-O-(E)-p-coumaroyl)-beta-D-glucopyranosyl]-oxy-2-phenol; 1-[(6'-O-(E)-p-coumaroyl)-beta-D-glucopyranosyl]-oxy-2-phenol; 1-[O-beta-D-glucopyranosyl(1->2)-beta-D-glucopyranosyl]-oxy-2-phenol; 4-(beta-D-glucopyranosyloxy) benzoic acid; apigenin; apigenin-7-O-beta-D-glucopyranoside; apigenin-7-O-beta-D-glucuronic acid-6''-methyl ester; chlorogenic acid; itoside H; orthovanadate; pyrocatechol-O-beta-D-glucopyranoside; quercetin-3-O-beta-D-glucopyranoside; rutin
IC50: for 1-[O-beta-D-glucopyranosyl(1->2)-beta-D-glucopyranosyl]-oxy-2-phenol (25.2% inhibition at 0.1 mM); for apigenin-7-O-beta-D-glucuronic acid-6''-methyl ester (37.2% inhibition at 0.1 mM); for apigenin-7-O-beta-D-glucopyranoside (42.7% inhibition at 0.1 mM); 0.05 mM for itoside H (85.4% inhibition at 0.1 mM); 0.051 mM for quercetin-3-O-beta-D-glucopyranoside (82.9% inhibition at 0.1 mM); 0.081 mM for 1-[(6'-O-(E)-p-coumaroyl)-beta-D-glucopyranosyl]-oxy-2-phenol (66.9% inhibition at 0.1 mM); 0.0885 mM for 1-[(4'-O-(E)-p-coumaroyl)-beta-D-glucopyranosyl]-oxy-2-phenol (63.7% inhibition at 0.1 mM); 0.091 mM for rutin (56.1% inhibition at 0.1 mM); 0.093 mM for chlorogenic acid (69.6% inhibition at 0.1 mM); 0.0935 mM for orthovanadate (53.4% inhibition at 0.1 mM); 0.095 mM for pyrocatechol-O-beta-D-glucopyranoside (51.8% inhibition at 0.1 mM)
Source tissue: liver
Names used: D-glucose-6-phosphate phosphorylase; glucose-6-phosphatase

Henry-Vitrac, C.; Ibarra, A.; Roller, M.; Merillon, J.M.; Vitrac, X. Contribution of chlorogenic acids to the inhibition of human hepatic glucose-6-phosphatase activity in vitro by Svetol, a standardized decaffeinated green coffee extract (2010), J. Agric. Food Chem., 58, 4141-4144.
Organisms: Homo sapiens
Substrates and products: D-glucose 6-phosphate + H2O -> D-glucose + phosphate
Inhibitors (-): 3,4-dicaffeoylquinic acid; 4,5-dicaffeoylquinic acid; 4-caffeoylquinic acid; 5-caffeoylquinic acid; Svetol (commercial unroasted and decaffeinated green Coffea canephora extract, competive inhibition)
IC50: for 4,5-dicaffeoylquinic acid (12.8% inhibition at 0.038 mM); for 4-caffeoylquinic acid (14.4% inhibition at 0.12 mM); for Svetol (36% inhibition at 0.6 mM); for 3,4-dicaffeoylquinic acid (6.9% inhibition at 0.033 mM); for 5-caffeoylquinic acid (9.2% inhibition at 0.16 mM)
KM: 2.41 mM for D-glucose 6-phosphate
Specific activity: 0.095 µmol/min/mg (liver microsomes)
Localisation: microsome
Source tissue: liver
Names used: glucose-6-phosphatase

Hutton, J.C.; OBrien, R.M. Glucose-6-phosphatase catalytic subunit gene family (2009), J. Biol. Chem., 284, 29241-29245.
Organisms: Homo sapiens
Substrates and products: D-glucose 6-phosphate + H2O -> D-glucose + phosphate
Localisation: endoplasmic reticulum membrane
Source tissue: intestine; kidney; liver; pancreatic islet
Names used: glucose-6-phosphatase

Lord-Dufour, S.; Copland, I.B.; Levros, L.C.; Post, M.; Das, A.; Khosla, C.; Galipeau, J.; Rassart, E.; Annabi, B. Evidence for transcriptional regulation of the glucose-6-phosphate transporter by HIF-1alpha: Targeting G6PT with mumbaistatin analogs in hypoxic mesenchymal stromal cells (2009), Stem Cells, 27, 489-497.
Organisms: Mus musculus
Source tissue: liver; pancreatic islet
Names used: G6PC; G6PC-2; G6PC-3; glucose-6-phosphatase; glucose-6-phosphatase catalytic subunit-related protein

Joshi, A.K.; Rajini, P.S. Reversible hyperglycemia in rats following acute exposure to acephate, an organophosphorus insecticide: role of gluconeogenesis (2009), Toxicology, 257, 40-45.
Organisms: Rattus norvegicus
Substrates and products: D-glucose 6-phosphate + H2O -> D-glucose + phosphate
Source tissue: liver
Names used: glucose-6-phosphatase

Barfell, A.; Crumbly, A.; Romani, A. Enhanced glucose 6-phosphatase activity in liver of rats exposed to Mg(2+)-deficient diet (2011), Arch. Biochem. Biophys., 509, 157-163.
Organisms: Rattus norvegicus
Substrates and products: D-glucose 6-phosphate + H2O -> D-glucose + phosphate
Metals and ions: Mg2+ (reaction carried out in the absence or presence of 1 mM MgCl2)
Function: metabolism (an enhanced glucose 6-phosphatase activity in liver of rats exposed to Mg2+-deficient diet is detected)
Localisation: microsome
Source tissue: liver
Temperature optimum: 37 °C (assay at)
Names used: glucose 6-phosphatase

Hayee, B.; Antonopoulos, A.; Murphy, E.J.; Rahman, F.Z.; Sewell, G.; Smith, B.N.; McCartney, S.; Furman, M.; Hall, G.; Bloom, S.L.; Haslam, S.M.; Morris, H.R.; Boztug, K.; Klein, C.; Winchester, B.; Pick, E.; Linch, D.C.; Gale, R.E.; Smith, A.M.; Dell, A.; Segal, A.W. G6PC3 mutations are associated with a major defect of glycosylation: a novel mechanism for neutrophil dysfunction (2011), Glycobiology, 21, 914-924.
Organisms: Homo sapiens
Function: malfunction (G6PC3 mutation induces major alterations in neutrophil N- and O-glycomes)
Source tissue: blood